Organism: Caenorhabditis elegans

Receptors in cell-cell communication lists:
daf-2 (Insulin-like receptor): listed by Armingol 2022; Insulin signaling; secreted; ILP to IGFR; literature supported

Ligand: ins-11
Protein name: Probable insulin-like peptide gamma-type 1